MNXR112753: beta-N-acetylhexosaminidase

Reaction: N-acetyl-D-glucosamine + G13058 = G13057 + H2O
Not balanced or not checked.
EC numbers: 3.2.1.52 (beta-N-acetylhexosaminidase)

The same reaction in each source database:
- KEGG R09323: G13057 + H2O <=> N-Acetyl-D-glucosamine + G13058
